Type: protein
Organism: Homo sapiens

Curated causal relations that act on it:
NR2F2 (COUP transcription factor 2) up-regulates [this protein] by binding.
  Evidence (PMID 10900149; Homo sapiens): Arp-1/rxr, coup-tfi/rxr, and arp-1/coup-tfi heterodimers bound the fp330-3' site.

RXRB (Retinoic acid receptor RXR-beta) up-regulates [this protein] by binding.
  Evidence (PMID 10900149; Homo sapiens): Arp-1/rxr, coup-tfi/rxr, and arp-1/coup-tfi heterodimers bound the fp330-3' site

TWIST1 (Twist-related protein 1) increases the expression of [this protein] by transcriptional regulation (indirect).
  Evidence (PMID 19051271; Homo sapiens, HGC-27 cell): we performed microarray analysis to compare the gene expression profiles in HGC-27 cells, with or without small interfering RNA (siRNA)-mediated depletion of TWIST. Our results showed that NF1, RAP1A, SRPX, RBL2, PFDN4, ILK, F2R, ERBB3, and MYB were up-regulated, whereas AKR1C2, FOS, GDF15, [this protein], ATM, and CTPS were down-regulated after TWIST depletion

TWIST2 (Twist-related protein 2) increases the expression of [this protein] by transcriptional regulation (indirect).
  Evidence (PMID 19051271; Homo sapiens, HGC-27 cell): we performed microarray analysis to compare the gene expression profiles in HGC-27 cells, with or without small interfering RNA (siRNA)-mediated depletion of TWIST. Our results showed that NF1, RAP1A, SRPX, RBL2, PFDN4, ILK, F2R, ERBB3, and MYB were up-regulated, whereas AKR1C2, FOS, GDF15, [this protein], ATM, and CTPS were down-regulated after TWIST depletion

CREB1 (Cyclic AMP-responsive element-binding protein 1) represses the expression of [this protein] by transcriptional regulation (indirect).
  Evidence (PMID 15955695; Homo sapiens, infected cell): In cancer tissue, the expression levels of EAR-2, COUP-TF1, EARgamma, Snail, and Slug decrease, and aromatase expression is then up-regulated through the binding of ERRalpha to S1 and the binding of CREB1 or related factors to CREaro.

ESRRA (Steroid hormone receptor ERR1) represses the expression of [this protein] by transcriptional regulation (indirect).
  Evidence (PMID 15955695; Homo sapiens, bronchoalveolar lavage fluid): In cancer tissue, the expression levels of EAR-2, COUP-TF1, EARgamma, Snail, and Slug decrease, and aromatase expression is then up-regulated through the binding of ERRalpha to S1 and the binding of CREB1 or related factors to CREaro.

Regulated entity: NR2F1
Identifier: P10589
Protein name: COUP transcription factor 1